Enzyme: [pyruvate dehydrogenase (acetyl-transferring)]-phosphatase
EC 3.1.3.43
Class: Hydrolases > Acting on ester bonds > Phosphoric-monoester hydrolases
Systematic name: [pyruvate dehydrogenase (acetyl-transferring)]-phosphate phosphohydrolase
Also called: pyruvate dehydrogenase phosphatase; phosphopyruvate dehydrogenase phosphatase; [pyruvate dehydrogenase (lipoamide)]-phosphatase; [pyruvate dehydrogenase (lipoamide)]-phosphate phosphohydrolase

## Reaction
* [pyruvate dehydrogenase (acetyl-transferring)] phosphate + H2O = [pyruvate dehydrogenase (acetyl-transferring)] + phosphate

## Reactions in KEGG
* [Pyruvate dehydrogenase (acetyl-transferring)] phosphate + H2O <=> [Pyruvate dehydrogenase (acetyl-transferring)] + Orthophosphate (R03450)

## Substrates
* [pyruvate dehydrogenase (acetyl-transferring)] phosphate; H2O

## Products
* [pyruvate dehydrogenase (acetyl-transferring)]; phosphate

## Comment
* A mitochondrial enzyme associated with EC 1.2.4.1 pyruvate dehydrogenase (acetyl-transferring), in the pyruvate dehydrogenase complex.

## Orthologs
* protein phosphatase PTC6 (PTC6, AUP1, K19708): budding yeast PTC6
* pyruvate dehydrogenase phosphatase (PDP, K01102): human PDP1, PDP2; budding yeast PTC5; Arabidopsis AT3G17090, AT3G51370, AT5G06750

## History
* EC 3.1.3.43 created 1978

## References
* Linn TC et al. -Keto acid dehydrogenase complexes. XV. Purification and properties of the component enzymes of the pyruvate dehydrogenase complexes from bovine kidney and heart. Arch Biochem Biophys 148:327-42 (1972) PMID:4401694
* Reed LJ et al. Regulation of mammalian pyruvate and branched-chain alpha-keto acid dehydrogenase complexes by phosphorylation-dephosphorylation. Curr Top Cell Regul 27:41-9 (1985) PMID:3004826
